Predicted human protein complexes, hu.MAP 2.0, confidence level 5 of 5 (1 is the highest)

Complex 04802: CEACAM21, NCR3LG1, GABBR2, ABCB10, CDON, RYK
Complex 04803: OTUD4, TTC28, HTRA4
Complex 04807: SMCHD1, PRR20C, LRIF1, CARD8, EPDR1, TSHB
Complex 04808: CTNND1, TMTC3, CDH11, ARVCF, CDH24, PKP4, CDH5, CDH8
Complex 04821: SDCCAG8, PIWIL3, LARS1
Complex 04822: TOMM40L, TOMM22, TECR
Complex 04828: PRSS16, NOP58, IFRD2, GNL3L, BOP1, PES1
Complex 04830: ZNF576, ZNF428, CHAMP1, KMT2A, BAZ1B, POGZ, CBX1
Complex 04832: SDHAF3, SDHAF2, PDZRN3, SDHAF4, FAM13C, SDHA
Complex 04834: SIGLEC9, NCAM1
Complex 04837: GLUD2, ALDOB, GLUD1, CTSB
Complex 04842: ATP6V1H, PNPLA6, TIMM9, EEF2
Complex 04845: NUP153, NUP155, NUP35, NUP42, NDC1, NXT1, GLE1, NXF1
Complex 04847: CCDC69, NAA10, TOP3A, RMI1, RMI2
Complex 04848: KLHL14, KLHL26, KLHL28, KCTD21, IPP
Complex 04851: SERPINB10, SERPINB4, NUP210L, MACROD2, LGALS1, ALCAM, CPA6, CD68
Complex 04852: METAP1, ZNG1A, ZNG1F, RPAP3, ZNG1B, GH2
Complex 04853: ISCA1, NUDT6
Complex 04857: SUPT4H1, SPOCK1, POLR2B, GTF2F2, GTF2F1, GTF2E1, GTF2E2, PAXIP1, SUPT5H, MFAP1, PPM1G, NHSL1, CFDP1, IPO7, SMAP, SIL1
Complex 04858: TRPC4AP, SMOC1, KDM4D
Complex 04866: KYAT1, ABCE1, RBKS
Complex 04868: TMEM120A, SLC35F2, GOLGA5, CERS6, PKDCC, TLCD4, BRIP1, USP30, POMK
Complex 04870: HLA-A, LOC100507703
Complex 04872: SDR39U1, FBXO21, EID1
Complex 04876: FAM114A2, HSPA12A, TMEM51
Complex 04877: RSBN1L, RBMX2, RSBN1
Complex 04880: DYNC1LI2, DYNC2I1, DYNLT2B, ABHD17B, DYNC2I2, DYNLRB1, DYNC1I1, DYNLT3, HECTD1, DYNLT1, MASTL, CLMN
Complex 04881: RNF113A, CARNMT1, ZBTB25, NUP42, LENG9, CNTLN, NR3C2, AASDH, TAB2, DTL
Complex 04882: RARS2, BDH1
Complex 04884: ARHGEF12, TRMT61A, CC2D1A, METTL1, SNRPD3, TRMT6, DPP8, WDR4, EVL
Complex 04886: TNFSF13B, TMEM131, MAP3K15, FHIP2A, MAP3K5, FHIP2B, MAP3K6, PDSS1, MFAP3, HOOK2, TTC17, CYBA
Complex 04888: BPIFA2, SNRPF, SNRPGP15
Complex 04889: BRINP3, STIM1, STIM2
Complex 04896: P4HA2, ATG4D, TTC28, GCSH
Complex 04897: FAM120C, MOV10, TUT4, UPF1
Complex 04898: NEUROG2, SRP19, SRP54, SRP9
Complex 04911: KANSL3, ANKMY2, ADCY3, CYB5B, AGO4
Complex 04914: MUTYH, PTPN2
Complex 04916: FAM200C, ZNF507, AGTRAP, DIAPH3, MEX3B, CRLF3, ENPP6, MEX3A
Complex 04919: GPANK1, HDGFL3, TTC19